Calcium Chloride
Bos taurus, Comparative Toxicogenomics Database, MeSH D002122

Effects on cell and tissue processes:
- Calcium Chloride inhibits the reaction [[Calcium deficiency co-treated with Egtazic Acid] inhibits the reaction [ADCYAP1 protein modified form results in increased positive regulation of cytosolic calcium ion concentration]], in Adrenal Medulla, Chromaffin Cells, Cells, Cultured (PMID 12183654)
- Calcium Chloride inhibits the reaction [[Calcium deficiency co-treated with Egtazic Acid] inhibits the reaction [KNG1 protein modified form results in increased positive regulation of cytosolic calcium ion concentration]], in Adrenal Medulla, Chromaffin Cells, Cells, Cultured (PMID 12183654)
- Calcium Chloride promotes the reaction [ADCYAP1 protein modified form results in increased positive regulation of cytosolic calcium ion concentration], in Adrenal Medulla, Chromaffin Cells, Cells, Cultured (PMID 12183654)
- Calcium Chloride promotes the reaction [cyclopiazonic acid results in increased positive regulation of cytosolic calcium ion concentration], in Adrenal Medulla, Chromaffin Cells, Cells, Cultured (PMID 12183654)
- Calcium Chloride promotes the reaction [KNG1 protein modified form results in increased positive regulation of cytosolic calcium ion concentration], in Adrenal Medulla, Chromaffin Cells, Cells, Cultured (PMID 12183654)
- Calcium Chloride results in increased positive regulation of cytosolic calcium ion concentration, in Adrenal Medulla, Chromaffin Cells, Cells, Cultured (PMID 12183654)
